Pathway figure: New Insights into YES-Associated Protein Signaling Pathways in Hematological Malignancies: Diagnostic and Therapeutic Challenges
Paper: New Insights into YES-Associated Protein Signaling Pathways in Hematological Malignancies: Diagnostic and Therapeutic Challenges. Alessandro Allegra, et al. Cancers (Basel). 2021 Apr;13(8):1981. PMC8073623, F1
Automatic matches of the figure's words to Homo sapiens gene names (unchecked): SAV1, MST1, LATS1, LATS2

Caption: Overview of the Hippo signaling pathway. Hippo signaling is initiated by a variety of upstream stimuli. Activation of Hippo (MST1/2) leads to subsequent phosphorylation of LATS1/2. LATS1/2 negatively regulates the Hippo pathway effector YAP/TAZ. Unphosphorylated YAP/TAZ translocates into the nucleus where it interacts with TEAD transcription factors to upregulate the transcription of a variety of genes. In contrast, phosphorylation of YAP/TAZ leads to its cytoplasmic sequestration by 14-3-3 proteins and degradation.
